Methylglyoxal degradation in Synechococcus sp. (strain JA-3-3Ab) (Cyanobacteria bacterium Yellowstone A-Prime)

Class: Secondary metabolite metabolism

Sub-pathway: (R)-lactate from methylglyoxal
Step 2 of 2: Hydroxyacylglutathione hydrolase, gene gloB (CYA_1132), UniProt Q2JVC3, EC 3.1.2.6
  an S-(2-hydroxyacyl)glutathione + H2O = a 2-hydroxy carboxylate + glutathione + H(+) [RHEA:21864]
  Cofactors: Zn(2+)
  Evidence for the pathway: by sequence model
